Casini2022 - Methanothermobacter marburgensis Marburg (BioModels MODEL2211290003): Methanogenesis: Transport reaction
Organism: Methanothermobacter marburgensis str. Marburg
3 reactions.

reaction | equation | compartment | EC | gene rule | PMID
CO2t: transport of CO2 into the cell | CO2 [extracellular] <-> CO2 [cytosol] | several | - | - | -
CH4t: transport of CH4 out of the cell | methane [cytosol] <-> methane [extracellular] | several | - | - | -
tH2: transport of H2 into the cell | H2, dihydrogen [extracellular] <-> H2, dihydrogen [cytosol] | several | - | - | -